Physostigmine
Anopheles gambiae, Comparative Toxicogenomics Database, MeSH D010830

Interactions in context:
- Physostigmine binds to and results in decreased activity of ACE1 protein (PMID 19607916)
